SHMT2: innate immunity interactions
Curated in InnateDB. Organism: Homo sapiens.

- ADRB2 physically associates with SHMT2 (physical association). coimmunoprecipitation, epithelial cell, embryonic kidney cell line, PMID 23798571